AGO3 (Homo sapiens): relations recorded in Comparative Toxicogenomics Database
Pathway Commons computed the links between genes from records about chemicals. Many just mean that two genes share a chemical or a treatment in the cited papers.

AGO3 has its expression controlled by INS [PMID 28628672].
AGO3 has its state changed by AQP7 [PMID 11972053, 32406909]; AQP9 [PMID 11972053, 19341753, 32406909]; AS3MT [PMID 28537708, 32406909]; CTSL [PMID 23968587, 32406909]; GSTO1 [PMID 16930657, 32406909]; PNP [PMID 12928150, 19248796, 32406909]; SLCO1B1 [PMID 16479312, 32406909].
AGO3 is affected by 2,2',4,4'-Tetrabromodiphenyl ether [PMID 31675489]; 2,4,6-tribromophenol [PMID 31675489]; 3,3',5,5'-tetrabromobisphenol A [PMID 31675489]; 3-isobutyl-1-methyl-7H-xanthine [PMID 28628672]; 4,4'-sulfonyldiphenol [PMID 28628672]; aflatoxin B1 [PMID 27153756, 30157460]; arsenite(3-) [PMID 32406909]; benzo[a]pyrene diol epoxide I [PMID 20018196]; bisphenol A [PMID 28628672]; carbamazepine [PMID 24752500]; cisplatin [PMID 27392435]; cyclosporin A [PMID 25562108]; decabromodiphenyl ether [PMID 31675489]; dexamethasone [PMID 28628672]; diclofenac [PMID 24752500]; fulvestrant [PMID 31601247]; indometacin [PMID 28628672]; methyl methanesulfonate [PMID 23649840]; potassium dichromate [PMID 23718831]; sunitinib [PMID 31533062]; testosterone enanthate [PMID 17440010]; urethane [PMID 28818685]; valproic acid [PMID 29154799].
AGO3 is in a complex with G3BP1.